SETD1A: pathway-derived functional interactions
Reactome functional interaction network. Organism: Homo sapiens.

SETD1A acts on and is inhibited (-) by [activation, inhibition] HDAC1, PRMT6, SIN3A.
SETD1A is functionally linked, without direction, to [same complex, shared input] ASH2L, BOD1L1, CXXC1, DPY30, EP300, GATA1, HCFC1, KAT2B, PRMT1, RBBP5, WDR5, WDR82, ZFPM1.
SETD1A is inhibited by (-) [inhibition, same complex, shared input] CBFB, H3-3A, H3C1, H3C15, H4C1, RUNX1.